MNXR166340: [cytochrome c]-lysine N-methyltransferase

Reaction: L-lysyl-[cytochrome c] (MNXM1091311) + S-adenosyl-L-methionine (MNXM1363767) = N(6)-methyl-L-lysyl-[cytochrome c] (MNXM1091312) + S-adenosyl-L-homocysteine (MNXM1102167)
Not balanced or not checked.
EC numbers: 2.1.1.59 ([cytochrome c]-lysine N-methyltransferase)

The same reaction in each source database:
- Rhea 24312: L-lysyl-[cytochrome c] + S-adenosyl-L-methionine = N(6)-methyl-L-lysyl-[cytochrome c] + S-adenosyl-L-homocysteine + H(+)
